Reactions and enzymes of one metabolic pathway
- alanine racemase (EC 5.1.1.1) [Escherichia coli K-12 alr, dadX; Bacillus subtilis subsp. subtilis str. 168 alr1, alr2]; amino-acid racemase (EC 5.1.1.10) [Escherichia coli K-12 ygeA; Bacillus subtilis subsp. subtilis str. 168 racX]; ornithine racemase (EC 5.1.1.12); aspartate racemase (EC 5.1.1.13); 2-aminohexano-6-lactam racemase (EC 5.1.1.15); serine racemase (EC 5.1.1.18) [Homo sapiens SRR; Mus musculus Srr; Arabidopsis thaliana SR]; 4-hydroxyproline epimerase (EC 5.1.1.8); arginine racemase (EC 5.1.1.9); D-amino-acid transaminase (EC 2.6.1.21) [Arabidopsis thaliana DAAT; Bacillus subtilis subsp. subtilis str. 168 dat]: L-alanine = D-alanine
   note: natural substrates
   ids: KEGG R00401; MetaCyc ALARACECAT-RXN; SABIO-RK 862; BRENDA BR162
Gene names in square brackets are Swiss-Prot proteins with that EC number.

Pathway: alanine racemization (MetaCyc pathway; reactions matched in BKMS-react)